MNXR202724: reaction in the MetaNetX namespace

Reaction: 3-hexadecanoyl-sn-glycerol + 1,2-di-(9Z-octadecenoyl)-sn-glycero-3-phosphocholine = 1-(9Z)-octadecenoyl-3-hexadecanoyl-sn-glycerol + 1-(9Z-octadecenoyl)-sn-glycero-3-phosphocholine
Mass and charge balanced.

The same reaction in each source database:
- Rhea 77727: 3-hexadecanoyl-sn-glycerol + 1,2-di-(9Z-octadecenoyl)-sn-glycero-3-phosphocholine = 1-(9Z)-octadecenoyl-3-hexadecanoyl-sn-glycerol + 1-(9Z-octadecenoyl)-sn-glycero-3-phosphocholine
